HTR1A-GPR26 complex

Organism: Homo sapiens

Subunits
G-protein coupled receptor 26 (GPR26, UniProt Q8NDV2). Orphan receptor. Displays a significant level of constitutive activity. Its effect is mediated by G(s)-alpha protein that stimulate adenylate cyclase, resulting in an elevation of intracellular cAMP.
5-hydroxytryptamine receptor 1A (HTR1A, UniProt P08908). This is one of the several different receptors for 5- hydroxytryptamine (serotonin), a biogenic hormone that functions as a neurotransmitter, a hormone, and a mitogen. The activity of this receptor is mediated by G proteins that inhibit adenylate cyclase activity